Pathway figure: Myosin heavy chain 9 activates the Wnt/Beta-catenin signaling pathway to enhance the proliferation and survival of cancer cells
Paper: Role of myosin heavy chain 9 in gastrointestinal tumorigenesis: A comprehensive review. Xue-Fan Zeng, et al. World J Gastrointest Oncol. 2025 Jun 15;17(6). PMC12179916, F5
Text mining of the figure suggests these Homo sapiens genes: MYH9, CTNNB1, SAMD9L

Caption: Myosin heavy chain 9 activates the Wnt/β-catenin signaling pathway to enhance the proliferation and survival of cancer cells. Myosin heavy chain 9 activates the transforming growth factor-beta signaling pathway and promotes tumor cell invasion and metastasis by interacting with the X protein encoded by the hepatitis B virus. MYH9: Myosin heavy chain 9; HBV: Hepatitis B virus; TGF-β: Transforming growth factor-beta; JNK: C-Jun N-terminal kinase
